mGluR5-Ca2+ -apoptotic pathway
KEGG network element N00984, Homo sapiens
Type: Reference

## Definition
Glutamate -> GRM5 -> GNAQ -> PLCB -> IP3 -> ITPR -> Ca2+ -- MCU -> Ca2+(mito) -- MPTP -> CYCS == APAF1 -> CASP9 -> (CASP3,CASP7)

## Steps
1. Glutamate (L-Glutamate) activates GRM5.
2. GRM5 activates GNAQ.
3. GNAQ activates PLCB (PLCB1, PLCB2, PLCB3, PLCB4).
4. PLCB leads to IP3 (D-myo-Inositol 1, 4, 5-trisphosphate).
5. IP3 activates ITPR (ITPR1, ITPR2, ITPR3).
6. ITPR leads to Ca2+ (Calcium cation).
7. Ca2+ is converted or moved to Ca2+(mito) (Calcium cation) by MCU.
8. Ca2+(mito) binds MPTP (VDAC1, VDAC2, VDAC3, SLC25A4, SLC25A5, SLC25A6, SLC25A31).
9. MPTP leads to CYCS.
10. CYCS forms a complex with APAF1.
11. APAF1 activates CASP9.
12. CASP9 activates (CASP3,CASP7).

## Metabolites
- L-Glutamate (C00025)
- D-myo-Inositol 1,4,5-trisphosphate (C01245)
- Calcium cation (C00076)
- Calcium cation (C00076)

## Genes
- GRM5; glutamate metabotropic receptor 5 (GeneID 2915)
- GNAQ; G protein subunit alpha q (GeneID 2776)
- PLCB1; phospholipase C beta 1 (GeneID 23236)
- PLCB2; phospholipase C beta 2 (GeneID 5330)
- PLCB3; phospholipase C beta 3 (GeneID 5331)
- PLCB4; phospholipase C beta 4 (GeneID 5332)
- ITPR1; inositol 1,4,5-trisphosphate receptor type 1 (GeneID 3708)
- ITPR2; inositol 1,4,5-trisphosphate receptor type 2 (GeneID 3709)
- ITPR3; inositol 1,4,5-trisphosphate receptor type 3 (GeneID 3710)
- MCU; mitochondrial calcium uniporter (GeneID 90550)
- VDAC1; voltage dependent anion channel 1 (GeneID 7416)
- VDAC2; voltage dependent anion channel 2 (GeneID 7417)
- VDAC3; voltage dependent anion channel 3 (GeneID 7419)
- SLC25A4; solute carrier family 25 member 4 (GeneID 291)
- SLC25A5; solute carrier family 25 member 5 (GeneID 292)
- SLC25A6; solute carrier family 25 member 6 (GeneID 293)
- SLC25A31; solute carrier family 25 member 31 (GeneID 83447)
- CYCS; cytochrome c, somatic (GeneID 54205)
- APAF1; apoptotic peptidase activating factor 1 (GeneID 317)
- CASP9; caspase 9 (GeneID 842)
- CASP3; caspase 3 (GeneID 836)
- CASP7; caspase 7 (GeneID 840)

## Network maps
- Calcium signaling (nt06528)
- Alzheimer disease (nt06460)
- Amyotrophic lateral sclerosis (nt06464)
- Huntington disease (nt06461)
- Spinocerebellar ataxia (nt06462)
- Prion disease (nt06465)
- Pathways of neurodegeneration (nt06466)

## Pathways
- Glutamatergic synapse (hsa04724)
- Apoptosis (hsa04210)
- Long-term potentiation (hsa04720)

## References
- Berridge MJ et al. The versatility and universality of calcium signalling. Nat Rev Mol Cell Biol 1:11-21 (2000) doi:10.1038/35036035
- Sushma and Mondal AC. Role of GPCR signaling and calcium dysregulation in Alzheimer's disease. Mol Cell Neurosci 101:103414 (2019) doi:10.1016/j.mcn.2019.103414
- Penna E et al. The MCU complex in cell death. Cell Calcium 69:73-80 (2018) doi:10.1016/j.ceca.2017.08.008
- Giorgi C et al. Calcium Dynamics as a Machine for Decoding Signals. Trends Cell Biol 28:258-273 (2018) doi:10.1016/j.tcb.2018.01.002
